Pathway figure: BMSC-Exos ameliorate MI
Paper: Exosome-mediated crosstalk between the cardiovascular and musculoskeletal systems: Mechanisms and therapeutic potential (Review). Qingchen Li, et al. Int J Mol Med. 2025 Sep;56(3). PMC12236749, F2
Possible Homo sapiens genes, matched automatically to the figure's text: PTEN, SOD1, TLR4, NLRP3, BNIP3, ATG13, AIFM3, MAP3K2, BAX, ITCH, ANGPT1, ADAMTS16, XIAP, EZH2, HMGA2

Caption: BMSC-Exos ameliorate MI. miR-214, miR-181a-5p and miR-21 in BMSC-Exos can inhibit CaMKII and ATF2 expression, respectively and regulate the PTEN/PI3K/AKT axis, resulting in downregulation of ROS and MDA expression upregulation of SOD and then inhibit MI oxidative stress. In addition, miR-182-5p and other molecules in BMSC-Exos can inhibit MI inflammation by suppressing the TLR4/NF-κB pathway, reducing LOX-1 and NLRP3 inflammasome expression, regulating macrophage polarization, or activating the Nrf2/HO-1 axis, thereby suppressing the release of pro-inflammatory factors while upregulating anti-inflammatory cytokines IL-10 expression. BMSC-derived exosomal miR-125b-5p and miR-301 can suppress p53/Bnip3 signaling, reduce the LC3-II/I ratio and inhibit excessive autophagy. BMSC-Exos can also promote the expression of Beclin-1, ATG13 and LC3-II, while decreasing P62 gene expression to enhance protective autophagy, improving MI. Notably, miR-210, miR-338 and miR-144 in BMSC-Exos can inhibit AIFM3/P53, PI3K/AKT, MAP3K2/JNK and PTEN/AKT signaling pathways, while BMSC-Exos with low expression of miR-153-3p can activate ANGPT1-mediated VEGF/PI3K/AKT/eNOS signaling, thereby inhibiting apoptosis. ITCH carried by BMSC-Exos enhances ASK1 ubiquitination and degradation. BMSC-Exos containing lncRNA-UCAI, miR-125b-5p and others can upregulate miR-24 in CMCs and inhibit apoptosis via the miR-873-5p/XIAP axis, exerting cardioprotective effects. miR-29b-3p and miR-411 in BMSC-Exos target and inhibit ADAMTS16 and HIF-1α, enhance VEGF secretion and increase capillary density, thereby promoting angiogenesis after MI. miR-19a/19b, miR-129-5p, miR-1180-3p and other molecules in BMSC-Exos can inhibit EZH2 to promote HMGA2 expression and activate the PI3K/AKT pathway, or inhibit ETS1 signaling to downregulate collagen I, collagen III and TGF-β1, alleviating cardiac fibrosis. BMSC-Exos, bone marrow mesenchymal stem cell-derived exosomes; MI, myocardial infarction; miR/miRNA, microRNA; CaMKII, calcium-calmodulin-dependent protein kinase II; ATF2, activating transcription factor 2; PTEN, phosphatase and tensin homolog deleted on chromosome ten; PI3K, phosphatidylinositol 3-kinase; AKT, protein kinase B; ROS, reactive oxygen species; MDA, malondialdehyde; SOD, superoxide dismutase; TLR4, toll-like receptor 4; NF-κB, nuclear factor-κB; LOX-1, lectin-like oxidized low-density lipoprotein receptor-1; NLRP3, nucleotide-binding domain and leucine-rich repeat pyrin domain-containing-3; Nrf2, nuclear factor erythroid 2-related factor 2; HO-1, heme oxygenase-1; Bnip3, Bcl-2/adenovirus E1B 19-kDa interacting protein 3; LC3-II, microtubule-associated protein 1 light chain 3-II; Beclin-1, Bcl-2-interacting protein 1; ATG13, autophagy-related protein 13; AIFM3, apoptosis-inducing factor, mitochondrion-associated 3; MAP3K2, mitogen-activated protein kinase kinase kinase 2; JNK, c-Jun N-terminal kinase; ANGPT1, angiopoietin 1; VEGF, vascular endothelial growth factor; eNOS, endothelial nitric oxide synthase; ITCH, itchy E3 ubiquitin ligase; ASK1, apoptosis signal-regulated kinase-1; ADAMTS16, a disintegrin-like metalloproteinase with thrombospondin motifs-16; HIF-1α, hypoxia-inducible factor-1; EZH2, enhancer of zeste 2 polycomb repressive complex 2 subunit; HMGA2, high mobility group AT-hook 2; ETS1, ETS proto-oncogene 1; TGF-β1, transforming growth factor-β1
